arhgef18b (ZFIN:ZDB-GENE-070705-462)
Organism: Danio rerio
Type: Gene Ontology causal activity model

Annotated activities:
- arhgef18b acts causally upstream of or within cilium movement [mutant phenotype: PMID 25139857]
Other statements:
- arhgef18b (located in cytoplasm) [direct assay: PMID 25139857]